Organism: Homo sapiens
Type: enzyme
EC: 2.6.1.1, 2.6.1.3
Location: Cytoplasm
General function: Involved in transferase activity, transferring nitrogenous groups
Specific function: Plays a key role in amino acid metabolism (By similarity).
Domains: Aminotran_1_2 (PF00155)

Reactions
reaction R00355 (experimental data)
reaction R00694 (experimental data)
reaction R00734 (experimental data)
reaction R00896 (experimental data)
reaction R02433 (experimental data)
reaction R02619 (experimental data)
reaction R05052 (experimental data)

Associated metabolites
L-Phenylalanine; Phenylpyruvic acid; Oxalacetic acid; L-Aspartic acid (PMID 17545671, 17168267, 17442055, 17244260, 17328883); 4-Hydroxy-L-glutamic acid; 4-Hydroxy-2-oxoglutaric acid; 3-Mercaptopyruvic acid; L-Cysteine (PMID 17139284, 17016423); 3-Sulfinoalanine; 3-Sulfinylpyruvic acid; Cysteic acid; 3-Sulfopyruvic acid; Oxoglutaric acid; L-Glutamic acid (PMID 17444813); Pyridoxal 5'-phosphate; L-Tyrosine; 4-Hydroxyphenylpyruvic acid; Famotidine; DL-Glutamate; D-4-Hydroxy-2-oxoglutarate

Pathways
2-Oxocarboxylic acid metabolism (map01210); Alanine, aspartate and glutamate metabolism (map00250); Alkaptonuria (SMP00169); Arginine and proline metabolism (map00330); Arginine and proline metabolism (map00330); Arginine: Glycine Amidinotransferase Deficiency (AGAT Deficiency) (SMP00362); Beta-mercaptolactate-cysteine disulfiduria (SMP00499); Creatine deficiency, guanidinoacetate methyltransferase deficiency (SMP00504); Cysteine and methionine metabolism (map00270); Cysteine Metabolism (SMP00013); Cystinosis, ocular nonnephropathic (SMP00722); Disulfiram Action Pathway (SMP00429); Dopamine beta-hydroxylase deficiency (SMP00498); Guanidinoacetate Methyltransferase Deficiency (GAMT Deficiency) (SMP00188); Hawkinsinuria (SMP00190); Hyperornithinemia with gyrate atrophy (HOGA) (SMP00505); Hyperornithinemia-hyperammonemia-homocitrullinuria [HHH-syndrome] (SMP00506); Hyperprolinemia Type I (SMP00361); Hyperprolinemia Type II (SMP00360); L-arginine:glycine amidinotransferase deficiency (SMP00507); Monoamine oxidase-a deficiency (MAO-A) (SMP00533); Ornithine Aminotransferase Deficiency (OAT Deficiency) (SMP00363); Phenylalanine and Tyrosine Metabolism (SMP00008); Phenylalanine metabolism (map00360); Phenylalanine, tyrosine and tryptophan biosynthesis (map00400); Phenylketonuria (SMP00206); Prolidase Deficiency (PD) (SMP00207); Prolinemia Type II (SMP00208); Tyrosine metabolism (map00350); Tyrosine metabolism (map00350); Tyrosinemia Type 2 (or Richner-Hanhart syndrome) (SMP00369); Tyrosinemia Type 3 (TYRO3) (SMP00370); Tyrosinemia Type I (SMP00218); Tyrosinemia, transient, of the newborn (SMP00494)

Gene Ontology
Biological process: 2-oxoglutarate metabolic process; glutamate metabolic process; aspartate biosynthetic process; aspartate catabolic process; cellular response to insulin stimulus; fatty acid homeostasis; gluconeogenesis; glutamate catabolic process to 2-oxoglutarate; glutamate catabolic process to aspartate; glycerol biosynthetic process; L-methionine salvage from methylthioadenosine; oxaloacetate metabolic process; polyamine metabolic process; response to glucocorticoid stimulus
Cellular component: cytosol; axon terminus; lysosome
Function: binding; catalytic activity; transferase activity; transferase activity, transferring nitrogenous groups; cofactor binding; pyridoxal phosphate binding; transaminase activity
Molecular function: pyridoxal phosphate binding; carboxylic acid binding; L-aspartate:2-oxoglutarate aminotransferase activity; L-phenylalanine:2-oxoglutarate aminotransferase activity; phosphatidylserine decarboxylase activity
Process: metabolic process; cellular metabolic process; biosynthetic process; cellular amino acid and derivative metabolic process; cellular amino acid metabolic process

References
PMID 14702039, PMID 15489334, PMID 15164054, PMID 18083107, PMID 1974457, PMID 2241899

Protein: Aspartate aminotransferase, cytoplasmic (gene GOT1, UniProt P17174, HMDBP00283, locus 10q24.1-q25.1); also called Glutamate oxaloacetate transaminase 1, Transaminase A